Organism: Shewanellaceae
Source: RegPrecise 3
Regulator type: Transcription factor
Regulation mode: repressor
Genomes: Shewanella frigidimarina NCIMB 400 (4 genes); Shewanella woodyi ATCC 51908 (5 genes)
Most common sites: CAATGCAAACGTTTGCAATA, TTATGCAAACGTTTGCATTT, AAATGCAAACGTTTGCATAA, TATTGCAAACGTTTGCATTG, AAATGCAAACGATTGCATTA, TTTTGCAATCGTTTGCAAAA

Regulated gene orthologs, most conserved first:
- treR (Transcriptional regulator of trehalose utilization, LacI family): 2 of 2 genomes (Sfri_3504, Swoo_1435)
- omp(Tre) (Trehalose-regulated TonB-dependent outer membrane receptor): 2 of 2 genomes (Sfri_3503, Swoo_1434)
- treT (Predicted trehalose permease, MFS family, FucP subfamily): 2 of 2 genomes (Sfri_3505, Swoo_1438)
- treF (Trehalase (EC 3.2.1.28)): 1 of 2 genomes (Sfri_3506)
- treP (Trehalose phosphorylase (EC 2.4.1.64)): 1 of 2 genomes (Swoo_1437)
- pgm2 (beta-phosphoglucomutase): 1 of 2 genomes (Swoo_1436)

Regulog: TreR - Shewanellaceae
Biological process: Trehalose utilization
Effector: Trehalose
Regulator family: LacI
